PDE4D (Homo sapiens): relations recorded in KEGG
Pathway Commons derived these pairs by rule from the database's reactions. Any PMIDs belong to those reactions, and may not test the pair.

PDE4D catalyses a step that precedes the step catalysed by ACSL4 [PMID 8884271, 9210593, 9419816, 10725373, 10872825, 10906126 and 14 more]; ACSM5; ACSS2; ADPGK; ASNS; ASS1; CARNS1; FBP1; HLCS; LIPT1; NADSYN1; PPCS; SEPHS1; SLC27A5.